Reaction: ethanolamine + a phosphatidylserine = a phosphatidylethanolamine + L-serine
Mass and charge balanced.
Compounds:
- ethanolamine (MNXM218; chebi:57603), C2H8NO, charge 1, SMILES [NH3+]CCO
- a phosphatidylserine (MNXM732658; metacycM:L-1-PHOSPHATIDYL-SERINE), C8H11NO10P*2, charge -1, SMILES [*]C(=O)OC[C@H](COP(=O)([O-])OC[C@H]([NH3+])C(=O)[O-])OC([*])=O
- a phosphatidylethanolamine (MNXM734020; metacycM:L-1-PHOSPHATIDYL-ETHANOLAMINE), C7H12NO8P*2, charge 0, SMILES [*]C(=O)OC[C@H](COP(=O)([O-])OCC[NH3+])OC([*])=O
- L-serine (MNXM737787; chebi:33384), C3H7NO3, charge 0, SMILES [NH3+][C@@H](CO)C(=O)[O-]

The same reaction in each source database:
- MetaCyc: a phosphatidylethanolamine + L-serine <=> a phosphatidylserine + ethanolamine

Names: L-serine-phosphatidylethanolamine phosphatidyltransferase
EC numbers: 2.7.8.29 (L-serine-phosphatidylethanolamine phosphatidyltransferase)
Source identifiers: MetaCyc RXN-1382
MetaNetX MNXR118327
